Pathway figure: Compound K, a ginsenoside metabolite, plays an antiinflammatory role in macrophages by targeting the AKT1-mediated signaling pathway.
Paper: Compound K, a ginsenoside metabolite, plays an antiinflammatory role in macrophages by targeting the AKT1-mediated signaling pathway. Jeong-Oog Lee, et al. J Ginseng Res. 2019 Jan;43(1):154-160. PMC6323178, F5
Candidate Homo sapiens genes, from OCR of the figure and alias matching: TLR4, SRC, AKT1, AKT2, TBK1, IRF3

Caption: Proposed model for CK-mediated anti-inflammatory activity by targeting AKT1 in NF-κB signaling pathway during macrophage-mediated inflammatory responses.MAPKK, mitogen-activated protein kinase kinase; MAPK, mitogen-activated protein kinase; IKK, IkBa kinase; TBK1, TANK Binding Kinase 1; AKT, protein kiase B.
